GM3 (cpd12599) in ModelSEED biochemistry

formula C42H72N2O21R, charge -1, mass 941.0; SMILES *C(=O)N[C@@H](CO[C@@H]1O[C@H](CO)[C@@H](O[C@@H]2O[C@H](CO)[C@H](O)[C@H](O[C@]3(C(=O)[O-])C[C@H](O)[C@@H](NC(C)=O)[C@H]([C@H](O)[C@H](O)CO)O3)[C@H]2O)[C@H](O)[C@H]1O)[C@H](O)/C=C/CCCCCCCCCCCCC

Synonyms: (N-Acetylneuraminyl)-D-galactosyl-D-glucosylceramide; (N-acetylneuraminyl)-D-galactosyl-D-glucosylceramide; N-acetylneuraminyllactose ceramide; CPD-7181; Hematoside; II3Neu5AcLacCer; N-Acetylneuraminyl-2,3-alpha-D-galactosyl-1,4-beta-D- glucosylceramide; N-Acetylneuraminyl-2,3-alpha-D-galactosyl-1,4-beta-D-glucosylceramide

KEGG C04730, G00108, G01185; MetaCyc CPD-7181; ChEBI 60065

Formed in:
- CMP-N-acetylneuraminate + LacCer <=> CMP + H+ + GM3 (rxn06393, EC 2.4.99.11, 2.4.99.9)
- Neu5Ac + LacCer <=> H2O + GM3 (rxn06394, EC 3.2.1.18)
- H2O + GM2 <=> N-Acetyl-D-chondrosamine + GM3 (rxn06737, EC 3.2.1.52)
- LacCer + N-Acetyl-alpha-neuraminate <=> H2O + GM3 (rxn15404, EC 3.2.1.18)
- LacCer + N-Acetyl-beta-neuraminate <=> H2O + GM3 (rxn15405, EC 3.2.1.18)
- H2O + GM2 <=> N-Acetyl-beta-D-galactosamine + GM3 (rxn15478, EC 3.2.1.52)
- CMP-N-acetylneuraminate + Lactosyl-Ceramides <=> CMP + H+ + GM3 (rxn17637, EC 2.4.99.9)
- H2O + GD3 <=> Neu5Ac + GM3 (rxn52557)
Consumed in:
- CMP-N-acetylneuraminate + GM3 <=> CMP + H+ + GD3 (rxn06735, EC 2.4.99.8)
- UDP-N-acetyl-D-galactosamine + GM3 <=> UDP + H+ + GM2 (rxn06736, EC 2.4.1.92)
- UDP-N-acetyl-D-galactosamine + GM3 <=> UDP + H+ + N-Acetyl-D-galactosaminyl-1,4-beta-N-acetylneuraminyl-2,3-alpha-D-galactosyl-1,4-beta-D-glucosylceramide (rxn15481, EC 2.4.1.165)
- UDP-N-acetyl-D-galactosamine + GM3 <=> UDP + H+ + CPD-1100 (rxn17617, EC 2.4.1.92)
- UDP-N-acetyl-D-galactosamine + GM3 <=> UDP + (Gal)1(GalNAc)1(Glc)1(Neu5Ac)1(Cer)1 (rxn39585)
- GM3 + UDP-GalNAc <=> UDP + H+ + N-Acetyl-D-galactosaminyl-1,4-beta-N-acetylneuraminyl-2,3-alpha-D-galactosyl-1,4-beta-D-glucosylceramide (rxn46206, EC 2.4.1.165)
- GM3 + UDP-GalNAc <=> UDP + H+ + CPD-1100 (rxn48227)
- GM3 + UDP-GalNAc <=> UDP + H+ + GM2 (rxn48764)
- GM3 + UDP-GalNAc <=> UDP + H+ + beta-D-GalNAc-(1->4)-alpha-Neu5Ac-(2->3)-beta-D-Gal-(1->4)-beta-D-Glc-(1<->1)-Cer (rxn48843)